Reaction: glutathione + RX = Halide + S-Substituted-Glutathione
Not balanced or not checked.
Compounds:
- glutathione (MNXM490899; chebi:57925), C10H16N3O6S, charge -1, SMILES [NH3+][C@@H](CCC(=O)N[C@@H](CS)C(=O)NCC(=O)[O-])C(=O)[O-]
- RX (named as in the source reaction)
- Halide (MNXM727919; seedM:cpd11684), *, charge 0, SMILES [*]
- S-Substituted-Glutathione (MNXM734338; seedM:cpd28140), C10H15N3O6S*, charge -1, SMILES [*]SC[C@H](NC(=O)CC[C@H]([NH3+])C(=O)[O-])C(=O)NCC(=O)[O-]

The same reaction in each source database:
- ModelSEED: GSH + RX = H+ + Halide + S-Substituted-Glutathione

Names: RX:glutathione R-transferase; GSHTRAN-RXN.c; GST; Glutathione S-alkyltransferase; Glutathione S-aralkyltransferase; Glutathione S-aryltransferase; Glutathione transferase; S-(hydroxyalkyl)glutathione lyase; glutathione S-alkyl transferase; glutathione S-alkyltransferase; glutathione S-aralkyltransferase; glutathione S-aryltransferase; glutathione S-transferase; glutathione transferase; GSHTRAN-RXN.m; GSHTRAN-RXN.d; GSHTRAN-RXN.e
EC numbers: 2.5.1.18 (glutathione transferase)
Source identifiers: ModelSEED rxn19876, ModelSEED rxn27922, ModelSEED rxn38137, ModelSEED rxn38138
MetaNetX MNXR175503
